# UBXN6
Type: protein
Organism: Homo sapiens
Identifier: Q9BZV1
Protein name: UBX domain-containing protein 6

Curated causal relations that act on it:
SMURF1 (E3 ubiquitin-protein ligase SMURF1) acts, with unknown effect, on UBXN6 by ubiquitination.
  Evidence (PMID 20804422; in vitro): Recombinant proteins were used to profile substrate ubiquitination by the Smurf1 ubiquitin ligase on a global scale using protein microarrays. T Proteins ubiquitinated on the protein microarray were confirmed as potential substrates of the Smurf1 activity using an off chip in vitro ubiquitination assay.